Pep42 peptide
organism not stated, Comparative Toxicogenomics Database, MeSH C513552

Pep42 peptide binds to protein:
- HSPA5 (PMID 21526763)
